Pathway: L-lysine biosynthesis via DAP pathway
Organism: Prochlorococcus marinus (strain MIT 9303)

Class: Amino-acid biosynthesis

Sub-pathway: (S)-tetrahydrodipicolinate from L-aspartate
Step 3 of 4: 4-hydroxy-tetrahydrodipicolinate synthase, gene dapA (P9303_00721), UniProt A2C5R9, EC 4.3.3.7
  L-aspartate 4-semialdehyde + pyruvate = (2S,4S)-4-hydroxy-2,3,4,5-tetrahydrodipicolinate + H2O + H(+) [RHEA:34171]
  Location: Cytoplasm
  Function: Catalyzes the condensation of (S)-aspartate-beta-semialdehyde [(S)-ASA] and pyruvate to 4-hydroxy-tetrahydrodipicolinate (HTPA).
  Evidence for the pathway: by sequence model

Sub-pathway: LL-2,6-diaminopimelate from (S)-tetrahydrodipicolinate (aminotransferase route)
Step 1 of 1: LL-diaminopimelate aminotransferase, gene dapL (P9303_23741), UniProt A2CC97, EC 2.6.1.83
  (2S,6S)-2,6-diaminopimelate + 2-oxoglutarate = (S)-2,3,4,5-tetrahydrodipicolinate + L-glutamate + H2O + H(+) [RHEA:23988]
  Cofactors: pyridoxal 5'-phosphate
  Evidence for the pathway: by sequence model
